Reaction: D-glucose (MNXM1364061) + 7,8-dihydroxycoumarin (MNXM4422) = daphnetin-8-glucoside (MNXM98205) + H2O (WATER)
Mass and charge balanced.

The same reaction in each source database:
- MetaCyc: daphnetin + D-glucopyranose => daphnetin-8-glucoside + H2O
- ModelSEED: D-Glucose + Daphnetin = H2O + 7-hydroxy-8-[(2S,3R,4S,5S,6R)-3,4,5-trihydroxy-6-(hydroxymethyl)oxan-2-yl]oxychromen-2-one

Names: daphnin transglucosylase (8-O-glucosyltransferase activity)
EC numbers: 2.4.1
Source identifiers: MetaCyc RXN-13454, ModelSEED rxn42931
MetaNetX MNXR118094
